microRNA: hsa-miR-2682-5p
Species: Homo sapiens
Database: miRTarBase
Content: experimentally tested microRNA to target interactions; genes are those of the organism named

Repressed targets with strong evidence (1):
- HOXB8 (homeobox B8): Luciferase reporter assay, Western blotting, Immunofluorescence, qRT-PCR; PMID 32989886

Weak evidence from HITS-CLIP, PMID 23313552 (1):
RHOG

Weak evidence from HITS-CLIP, PMID 23824327 (5):
- PURA (purine rich element binding protein A)
- ZSCAN29 (zinc finger and SCAN domain containing 29)
- ZNF451 (zinc finger protein 451)
- DDA1 (DET1 and DDB1 associated 1)
- IRF2BPL (interferon regulatory factor 2 binding protein like)

Weak evidence from HITS-CLIP, PMID 24906430 (1):
ITGA11

Weak evidence from HITS-CLIP, PMID 27418678 (3):
ZNF708 TESPA1 GABRB1

Weak evidence from HITS-CLIP, PMID 28735896 (1):
- RASSF4 (Ras association domain family member 4)

Weak evidence from PAR-CLIP, PMID 20371350 (4):
RO60, PTAR1, VASN, SLC29A1

Weak evidence from PAR-CLIP, PMID 21572407 (13):
- EPM2AIP1 (EPM2A interacting protein 1)
- HDGFL2 (HDGF like 2)
- ATXN1 (ataxin 1)
- MARVELD2 (MARVEL domain containing 2)
- GXYLT2 (glucoside xylosyltransferase 2)
- UBXN2A (UBX domain protein 2A)
- ORC4 (origin recognition complex subunit 4)
- IGF1R (insulin like growth factor 1 receptor)
- GOLIM4 (golgi integral membrane protein 4)
- HIF1A (hypoxia inducible factor 1 subunit alpha)
- XIAP (X-linked inhibitor of apoptosis)
- TENT4A (terminal nucleotidyltransferase 4A)
- EVI5L (ecotropic viral integration site 5 like)

Weak evidence from PAR-CLIP, PMID 22012620 (4):
- C18orf32 (chromosome 18 open reading frame 32)
- TBC1D1 (TBC1 domain family member 1)
- TGFBR2 (transforming growth factor beta receptor 2)
- ZNF582 (zinc finger protein 582)

Weak evidence from PAR-CLIP, PMID 22100165 (1):
- MFSD8 (major facilitator superfamily domain containing 8)

Weak evidence from PAR-CLIP, PMID 22291592 (19):
- AGO1 (argonaute RISC component 1)
- ATP1B4 (ATPase Na+/K+ transporting family member beta 4)
- BAZ2A (bromodomain adjacent to zinc finger domain 2A)
- EBI3 (Epstein-Barr virus induced 3)
- HOXC8 (homeobox C8)
- MAST3 (microtubule associated serine/threonine kinase 3)
- MRPL12 (mitochondrial ribosomal protein L12)
- PNMA8B (PNMA family member 8B)
- RBL1 (RB transcriptional corepressor like 1)
- SHROOM2 (shroom family member 2)
- SLC2A13 (solute carrier family 2 member 13)
- SNX17 (sorting nexin 17)
- TAGLN (transgelin)
- TMEM151A (transmembrane protein 151A)
- TNFAIP2 (TNF alpha induced protein 2)
- TRIM73 (tripartite motif containing 73)
- TRIM74 (tripartite motif containing 74)
- VTI1B (vesicle transport through interaction with t-SNAREs 1B)
- ZNF546 (zinc finger protein 546)

Weak evidence from PAR-CLIP, PMID 23446348 (6):
- ARL5B (ARF like GTPase 5B)
- CXorf38 (chromosome X open reading frame 38)
- FERMT2 (FERM domain containing kindlin 2)
- MAP3K7 (mitogen-activated protein kinase kinase kinase 7)
- TMEM167A (transmembrane protein 167A)
- ZDHHC18 (zDHHC palmitoyltransferase 18)

Weak evidence from PAR-CLIP, PMID 23592263 (24):
MALT1, ANKRD42, KCTD5, HIRIP3, CDK6, ZNF317, ARHGAP1, ARIH2, PPP1R11, CNOT4, RPS19, ETF1, KCNJ11, CTDNEP1, BTG2, ARPP19, MTDH, ZNF264, BTRC, PRICKLE4, EFNB1, XRCC6, SPAM1, IFNLR1

Weak evidence from PAR-CLIP, PMID 24398324 (4):
XBP1P1, GIGYF1, CAMSAP2, LITAF

Weak evidence from PAR-CLIP, PMID 26701625 (19):
- ATXN1L (ataxin 1 like)
- CDCP1 (CUB domain containing protein 1)
- CERS2 (ceramide synthase 2)
- DYRK3 (dual specificity tyrosine phosphorylation regulated kinase 3)
- ESS2 (ess-2 spliceosome associated protein)
- JADE2 (jade family PHD finger 2)
- LPCAT2 (lysophosphatidylcholine acyltransferase 2)
- MAP4 (microtubule associated protein 4)
- MLLT1 (MLLT1 super elongation complex subunit)
- NFE2L1 (NFE2 like bZIP transcription factor 1)
- PEAK1 (pseudopodium enriched atypical kinase 1)
- PGAP4 (post-GPI attachment to proteins GalNAc transferase 4)
- POLR2F (RNA polymerase II, I and III subunit F)
- PRAG1 (PEAK1 related, kinase-activating pseudokinase 1)
- RAB11FIP4 (RAB11 family interacting protein 4)
- RBM23 (RNA binding motif protein 23)
- SAMD4B (sterile alpha motif domain containing 4B)
- ULBP2 (UL16 binding protein 2)
- YKT6 (YKT6 vesicular SNARE protein)

Weak evidence from PAR-CLIP, PMID 27292025 (4):
CYP27B1, NCOA4, NEURL4, POU4F1

Weak evidence from TRAP, PMID 24510096 (1):
MYC
